MetaCyc pathway: (4R)-carveol and (4R)-dihydrocarveol degradation

20 reactions in ModelSEED biochemistry, ordered through shared intermediates.

1. rxn04242 | menth-8-en-2-ol:NAD+ oxidoreductase | (1R,2R,4R)-Dihydrocarveol => 2 H+ + (1R,4R)-Dihydrocarvone | EC 1.1.1.296; dG'0 -11.3 +/- 0.6 kcal/mol (eQuilibrator)
2. rxn04246 | R06380 | (1R,4R)-Dihydrocarvone <=> (1S,4R)-Iso-dihydrocarvone | dG'0 0.0 +/- 0.0 kcal/mol (eQuilibrator)
3. rxn04254 | NADPH:oxygen oxidoreductase | (1S,4R)-Iso-dihydrocarvone => (3S,6R)-6-Isopropenyl-3-methyl-2-oxo-oxepanone | EC 1.14.13.105
4. rxn25565 | RXN-9436.c | H2O + (3S,6R)-6-Isopropenyl-3-methyl-2-oxo-oxepanone => H+ + CPD-10071 | EC 3.1.1.83
5. rxn04244 | menth-8-en-2-ol:NAD+ oxidoreductase | (1R,2S,4R)-Neo-dihydrocarveol => 2 H+ + (1R,4R)-Dihydrocarvone | EC 1.1.1.296; dG'0 -11.3 +/- 0.6 kcal/mol (eQuilibrator)
6. rxn04252 | monocyclic monoterpene ketone monooxygenase | (1R,4R)-Dihydrocarvone => (4R,7R)-4-Isopropenyl-7-methyl-2-oxo-oxepanone | EC 1.14.13.105
7. rxn25539 | RXN-9394.c | H2O + (4R,7R)-4-Isopropenyl-7-methyl-2-oxo-oxepanone => H+ + (3R,6R)-6-hydroxy-3-isopropenylheptanoate | EC 3.1.1.83
8. rxn25547 | RXN-9405.c | NAD + (3R,6R)-6-hydroxy-3-isopropenylheptanoate <=> NADH + H+ + (3R)-3-Isopropenyl-6-oxoheptanoate | dG'0 6.4 +/- 0.3 kcal/mol (eQuilibrator)
9. rxn04262 | (3R)-3-isopropenyl-6-oxoheptanoate:CoA ligase (ADP-forming) | ATP + CoA + (3R)-3-Isopropenyl-6-oxoheptanoate <=> ADP + Phosphate + (3R)-3-Isopropenyl-6-oxoheptanoyl-CoA | EC 6.2.1.-; dG'0 0.7 +/- 0.4 kcal/mol (eQuilibrator)
10. rxn04248 | menth-8-en-2-ol:NAD+ oxidoreductase | (1S,2S,4R)-Iso-dihydrocarveol => 2 H+ + (1S,4R)-Iso-dihydrocarvone | EC 1.1.1.296; dG'0 -11.3 +/- 0.6 kcal/mol (eQuilibrator)
11. rxn39704 | NADPH:oxygen oxidoreductase | NADPH + O2 + H+ + (1S,4R)-Iso-dihydrocarvone => H2O + NADP + (3S,6R)-6-Isopropenyl-3-methyl-2-oxo-oxepanone
12. rxn04250 | menth-8-en-2-ol:NAD+ oxidoreductase | (1S,2R,4R)-Neoiso-dihydrocarveol => 2 H+ + (1S,4R)-Iso-dihydrocarvone | EC 1.1.1.296; dG'0 -11.3 +/- 0.6 kcal/mol (eQuilibrator)
13. rxn39698 | menth-8-en-2-ol:NAD+ oxidoreductase | NAD + (1S,2S,4R)-Iso-dihydrocarveol <=> NADH + H+ + (1S,4R)-Iso-dihydrocarvone | dG'0 2.2 +/- 0.4 kcal/mol (eQuilibrator)
14. rxn39700 | menth-8-en-2-ol:NAD+ oxidoreductase | NAD + (1S,2R,4R)-Neoiso-dihydrocarveol <=> NADH + H+ + (1S,4R)-Iso-dihydrocarvone | dG'0 2.2 +/- 0.4 kcal/mol (eQuilibrator)
15. rxn25543 | (4R,6S)-trans-carveol dehydrogenase | 2,6-dichloroindophenol + (-)-trans-Carveol => Carvol + Reduced 2,6-Dichlorophenolindophenol
16. rxn25546 | (4R,6R)-cis-carveol dehydrogenase | 2,6-dichloroindophenol + (4R,6R)-cis-Carveol => Carvol + Reduced 2,6-Dichlorophenolindophenol
17. rxn39694 | menth-8-en-2-ol:NAD+ oxidoreductase | NAD + (1R,2R,4R)-Dihydrocarveol <=> NADH + H+ + (1R,4R)-Dihydrocarvone | dG'0 2.2 +/- 0.4 kcal/mol (eQuilibrator)
18. rxn25545 | (+)-dihydrocarvone:acceptor 1,6-oxidoreductase | (1R,4R)-Dihydrocarvone + Acceptor <=> Carvol + Donor-H2 | EC 1.3.99.25
19. rxn39696 | menth-8-en-2-ol:NAD+ oxidoreductase | NAD + (1R,2S,4R)-Neo-dihydrocarveol <=> NADH + H+ + (1R,4R)-Dihydrocarvone | EC 1.1.1.296; dG'0 2.2 +/- 0.4 kcal/mol (eQuilibrator)
20. rxn39702 | monocyclic monoterpene ketone monooxygenase | NADPH + O2 + H+ + (1R,4R)-Dihydrocarvone => H2O + NADP + (4R,7R)-4-Isopropenyl-7-methyl-2-oxo-oxepanone | EC 1.14.13.105

Classes: Carveol Degradation; Terpenoid Degradation; Secondary Metabolite Degradation; Degradation/Utilization/Assimilation